lft1 (ZFIN:ZDB-GENE-990630-10)
GO-CAM causal activity model. Organism: Danio rerio.

Annotated activities:
- lft1 acts causally upstream of or within embryonic heart tube development [PMID 15175246]
- lft1 acts causally upstream of or within dorsal/ventral pattern formation [PMID 10704853]
- lft1 acts causally upstream of or within determination of left/right symmetry [PMID 18985756]
- lft1 acts causally upstream of or within determination of heart left/right asymmetry [PMID 21937597]
- lft1 acts causally upstream of or within determination of left/right asymmetry in lateral mesoderm [PMID 21937597]
- lft1 acts causally upstream of or within mesoderm development [PMID 29215332]
- lft1 acts causally upstream of or within determination of left/right asymmetry in diencephalon [PMID 21937597]